Diethylnitrosamine (part 7 of 7)
Mus musculus, Comparative Toxicogenomics Database, MeSH D004052

- maculosin inhibits the reaction [Diethylnitrosamine results in decreased expression of TRP53 mRNA] (PMID 34726822)
- maculosin inhibits the reaction [Diethylnitrosamine results in decreased expression of TRP53 protein] (PMID 34726822)
- MG 262 inhibits the reaction [XRCC6 protein inhibits the reaction [Diethylnitrosamine results in decreased expression of TRP53 protein]] (PMID 18506893)
- Quercetin inhibits the reaction [Diethylnitrosamine results in decreased expression of TRP53 mRNA] (PMID 34726822)
- Quercetin inhibits the reaction [Diethylnitrosamine results in decreased expression of TRP53 protein] (PMID 34726822)
- XRCC6 protein inhibits the reaction [Diethylnitrosamine results in decreased expression of TRP53 protein] (PMID 18506893)
- [Piperonyl Butoxide co-treated with Diethylnitrosamine] affects the methylation of TRPM4 gene (PMID 23968726)
- [Diethylnitrosamine co-treated with Phenobarbital] results in increased expression of TSHZ2 mRNA (PMID 24535843)
- [Diethylnitrosamine co-treated with Phenobarbital] results in decreased expression of TSPYL4 mRNA (PMID 24535843)
- [Diethylnitrosamine co-treated with Phenobarbital] results in decreased expression of TSTD1 mRNA (PMID 24535843)
- [Diethylnitrosamine co-treated with Phenobarbital] results in increased expression of TTK mRNA (PMID 24535843)
- [Piperonyl Butoxide co-treated with Diethylnitrosamine] affects the methylation of TULP4 gene (PMID 23968726)
- [dicyclanil co-treated with Diethylnitrosamine] results in increased expression of TXNRD1 mRNA (PMID 17162532)
- [Diethylnitrosamine co-treated with Phenobarbital] results in increased expression of UAP1L1 mRNA (PMID 24535843)
- XRCC6 protein inhibits the reaction [Diethylnitrosamine results in increased expression of UBA1 mRNA] (PMID 18506893)
- [Diethylnitrosamine co-treated with Phenobarbital] results in increased expression of UBD mRNA (PMID 24535843)
- XRCC6 protein inhibits the reaction [Diethylnitrosamine results in increased expression of UBD mRNA] (PMID 18506893)
- [Diethylnitrosamine co-treated with Phenobarbital] results in increased expression of UBE2C mRNA (PMID 24535843)
- [Diethylnitrosamine co-treated with Phenobarbital] results in decreased expression of UCK2 mRNA (PMID 24535843)
- [2,4,5,2',4',5'-hexachlorobiphenyl co-treated with Diethylnitrosamine] results in increased expression of UGDH protein (PMID 23457121)
- [3,4,5,3',4'-pentachlorobiphenyl co-treated with Diethylnitrosamine] results in increased expression of UGDH protein (PMID 23457121)
- [Diethylnitrosamine co-treated with kojic acid co-treated with Ascorbic Acid] results in increased expression of UGT1A2 mRNA (PMID 17917374)
- [Piperonyl Butoxide co-treated with Diethylnitrosamine] affects the methylation of UNC5A gene (PMID 23968726)
- [Diethylnitrosamine co-treated with kojic acid co-treated with Ascorbic Acid] results in increased expression of UNG mRNA (PMID 17917374)
- Cholecalciferol inhibits the reaction [[Hexachlorobenzene co-treated with Diethylnitrosamine] results in increased expression of VDR protein] (PMID 28634113)
- [Hexachlorobenzene co-treated with Diethylnitrosamine] results in decreased expression of VDR protein (PMID 28634113)
- [Carbon Tetrachloride co-treated with Diethylnitrosamine] results in decreased expression of VEGFA mRNA (PMID 26778414)
- [Diethylnitrosamine co-treated with Dietary Fats] affects the expression of VEGFA mRNA (PMID 30826251)
- Fosinopril inhibits the reaction [Diethylnitrosamine results in increased expression of VEGFA protein] (PMID 29859236)
- Losartan inhibits the reaction [Diethylnitrosamine results in increased expression of VEGFA protein] (PMID 29859236)
- Perindopril inhibits the reaction [Diethylnitrosamine results in increased expression of VEGFA protein] (PMID 29859236)
- Sorafenib inhibits the reaction [Diethylnitrosamine results in increased expression of VEGFA protein] (PMID 29859236)
- [Troglitazone co-treated with Diethylnitrosamine] results in increased expression of VEGFA mRNA (PMID 18597072)
- [Troglitazone co-treated with Diethylnitrosamine] results in increased expression of VEGFB mRNA (PMID 18597072)
- [Diethylnitrosamine co-treated with Phenobarbital] results in increased expression of VOPP1 mRNA (PMID 24535843)
- [Piperonyl Butoxide co-treated with Diethylnitrosamine] affects the methylation of VPS50 gene (PMID 23968726)
- [Piperonyl Butoxide co-treated with Diethylnitrosamine] affects the methylation of WDR6 gene (PMID 23968726)
- [Piperonyl Butoxide co-treated with Diethylnitrosamine] affects the expression of WDR90 protein (PMID 23968726)
- [Piperonyl Butoxide co-treated with Diethylnitrosamine] affects the methylation of WDR90 gene (PMID 23968726)
- [Diethylnitrosamine co-treated with Phenobarbital] results in decreased expression of WFDC15B mRNA (PMID 24535843)
- [Diethylnitrosamine co-treated with Phenobarbital] results in decreased expression of WFDC2 mRNA (PMID 24535843)
- [Piperonyl Butoxide co-treated with Diethylnitrosamine] affects the methylation of WNT4 gene (PMID 23968726)
- [Diethylnitrosamine co-treated with Phenobarbital] results in decreased expression of WSB1 mRNA (PMID 24535843)
- [Diethylnitrosamine co-treated with Piperonyl Butoxide] results in increased expression of XRCC5 mRNA (PMID 19690152)
- XRCC6 protein results in decreased susceptibility to Diethylnitrosamine (PMID 18506893)
- [1,4-bis(2-(3,5-dichloropyridyloxy))benzene co-treated with Diethylnitrosamine] results in increased expression of and affects the localization of YAP1 protein (PMID 21391223)
- [3,4,5,3',4'-pentachlorobiphenyl co-treated with 2,4,5,2',4',5'-hexachlorobiphenyl co-treated with Diethylnitrosamine] results in increased expression of YWHAB protein (PMID 23457121)
- [3,4,5,3',4'-pentachlorobiphenyl co-treated with 2,4,5,2',4',5'-hexachlorobiphenyl co-treated with Diethylnitrosamine] results in increased expression of YWHAZ protein (PMID 23457121)
- [Piperonyl Butoxide co-treated with Diethylnitrosamine] affects the methylation of ZBTB2 gene (PMID 23968726)
- [Piperonyl Butoxide co-treated with Diethylnitrosamine] affects the methylation of ZBTB42 gene (PMID 23968726)
- [Piperonyl Butoxide co-treated with Diethylnitrosamine] affects the methylation of ZFP385A gene (PMID 23968726)
- [Piperonyl Butoxide co-treated with Diethylnitrosamine] affects the methylation of ZFP512 gene (PMID 23968726)
- [Piperonyl Butoxide co-treated with Diethylnitrosamine] affects the methylation of ZFP526 gene (PMID 23968726)
- [Piperonyl Butoxide co-treated with Diethylnitrosamine] affects the methylation of ZFP689 gene (PMID 23968726)
- [Piperonyl Butoxide co-treated with Diethylnitrosamine] affects the methylation of ZFP787 gene (PMID 23968726)
- [Diethylnitrosamine co-treated with Phenobarbital] results in increased expression of ZWILCH mRNA (PMID 24535843)

Effects on cell and tissue processes:
- [1-(2-cyano-3,12-dioxooleana-1,9-dien-28-oyl) imidazole results in increased acetaldehyde biosynthetic process] which results in increased abundance of Diethylnitrosamine metabolite, in Urine (PMID 35523338)
- Diethylnitrosamine results in increased activation of protein kinase B activity, in Liver (PMID 34726822)
- maculosin inhibits the reaction [Diethylnitrosamine results in increased activation of protein kinase B activity], in Liver (PMID 34726822)
- Quercetin inhibits the reaction [Diethylnitrosamine results in increased activation of protein kinase B activity], in Liver (PMID 34726822)
- Diethylnitrosamine results in increased alkaline phosphatase activity, in Serum (PMID 27836789, 36037915)
- Fluorouracil inhibits the reaction [Diethylnitrosamine results in increased alkaline phosphatase activity], in Serum (PMID 27836789)
- [Gold binds to NKCT1 protein, Naja kaouthia] inhibits the reaction [Diethylnitrosamine results in increased alkaline phosphatase activity], in Serum (PMID 27836789)
- mitoquinone inhibits the reaction [Diethylnitrosamine results in increased alkaline phosphatase activity], in Serum (PMID 36037915)
- Cholic Acid inhibits the reaction [Diethylnitrosamine results in increased apoptotic process], in Liver (PMID 27151938)
- [Diethylnitrosamine co-treated with S-allylcysteine] results in increased apoptotic process, in Hepatocytes (PMID 31067004)
- Diethylnitrosamine results in decreased apoptotic process, in Tongue (PMID 27058323)
- Diethylnitrosamine results in decreased apoptotic process, in Liver (PMID 27058323)
- Diethylnitrosamine results in increased apoptotic process, in Liver (PMID 27151938)
- epigallocatechin gallate affects the reaction [Diethylnitrosamine results in decreased apoptotic process], in Tongue (PMID 27058323)
- [Hexachlorobenzene co-treated with Diethylnitrosamine] results in decreased apoptotic process, in Liver (PMID 28634113)
- NFKB1 affects the reaction [[pirinixic acid co-treated with Diethylnitrosamine] results in increased apoptotic process], in Hepatocytes (PMID 16434500)
- [pirinixic acid co-treated with Diethylnitrosamine] results in increased apoptotic process, in Hepatocytes (PMID 16434500)
- theaflavin inhibits the reaction [Diethylnitrosamine results in decreased apoptotic process], in Tongue (PMID 27058323)
- Arsenic promotes the reaction [Diethylnitrosamine results in increased cell population proliferation], in Liver (PMID 35523338)
- Cholecalciferol inhibits the reaction [[Hexachlorobenzene co-treated with Diethylnitrosamine] results in decreased cell population proliferation], in Liver (PMID 28634113)
- [Diethylnitrosamine co-treated with Cholic Acid] results in increased cell population proliferation, in Liver (PMID 27151938)
- Diethylnitrosamine promotes the reaction [Dietary Fats results in increased cell population proliferation], in Liver (PMID 30826251)
- [Diethylnitrosamine promotes the reaction [Dietary Fats results in increased cell population proliferation]] which results in increased mitotic G1 phase, in Liver (PMID 30826251)
- [Diethylnitrosamine promotes the reaction [Dietary Fats results in increased cell population proliferation]] which results in increased mitotic M phase, in Liver (PMID 30826251)
- [Diethylnitrosamine promotes the reaction [Dietary Fats results in increased cell population proliferation]] which results in increased mitotic S phase, in Liver (PMID 30826251)
- Diethylnitrosamine results in increased cell population proliferation, in Tongue (PMID 27058323)
- Diethylnitrosamine results in increased cell population proliferation, in Liver (PMID 27058323, 27151938, 35523338)
- epigallocatechin gallate inhibits the reaction [Diethylnitrosamine results in increased cell population proliferation], in Tongue (PMID 27058323)
- epigallocatechin gallate inhibits the reaction [Diethylnitrosamine results in increased cell population proliferation], in Liver (PMID 27058323)
- [Hexachlorobenzene co-treated with Diethylnitrosamine] results in decreased cell population proliferation, in Liver (PMID 28634113)
- NFE2L2 protein affects the reaction [Arsenic promotes the reaction [Diethylnitrosamine results in increased cell population proliferation]], in Liver (PMID 35523338)
- NFKB1 affects the reaction [[pirinixic acid co-treated with Diethylnitrosamine] results in increased cell population proliferation], in Hepatocytes (PMID 16434500)
- [pirinixic acid co-treated with Diethylnitrosamine] results in increased cell population proliferation, in Hepatocytes (PMID 16434500)
- theaflavin inhibits the reaction [Diethylnitrosamine results in increased cell population proliferation], in Tongue (PMID 27058323)
- theaflavin inhibits the reaction [Diethylnitrosamine results in increased cell population proliferation], in Liver (PMID 27058323)
- Diethylnitrosamine results in increased cellular response to DNA damage stimulus, in Liver (PMID 29777724)
- Diethylnitrosamine results in increased collagen fibril organization, in Liver (PMID 33290806)
- salvianolic acid B inhibits the reaction [Diethylnitrosamine results in increased collagen fibril organization], in Liver (PMID 33290806)
- SMAD3 protein modified form affects the reaction [salvianolic acid B inhibits the reaction [Diethylnitrosamine results in increased collagen fibril organization]], in Liver (PMID 33290806)
- Diethylnitrosamine results in increased DNA catabolic process, in Liver (PMID 36037915)
- [Diethylnitrosamine results in increased DNA catabolic process] which results in increased abundance of 8-Hydroxy-2'-Deoxyguanosine, in Liver (PMID 36037915)
- mitoquinone inhibits the reaction [[Diethylnitrosamine results in increased DNA catabolic process] which results in increased abundance of 8-Hydroxy-2'-Deoxyguanosine], in Liver (PMID 36037915)
- Diethylnitrosamine results in increased DNA catabolic process, endonucleolytic, in Liver (PMID 36442531)
- Vitamin D inhibits the reaction [Diethylnitrosamine results in increased DNA catabolic process, endonucleolytic], in Liver (PMID 36442531)
- Diethylnitrosamine affects feeding behavior (PMID 36037915)
- [Diethylnitrosamine results in increased negative regulation of mitotic cell cycle] which results in increased G0 to G1 transition, in Hepatocytes (PMID 31067004)
- S-allylcysteine inhibits the reaction [[Diethylnitrosamine results in increased negative regulation of mitotic cell cycle] which results in increased G0 to G1 transition], in Hepatocytes (PMID 31067004)
- Diethylnitrosamine results in decreased gap junction channel activity, in Liver, Parenchymal Tissue (PMID 36037915)
- [Diethylnitrosamine results in decreased gap junction channel activity] which results in decreased transport of lucifer yellow, in Liver, Parenchymal Tissue (PMID 36037915)
- mitoquinone inhibits the reaction [Diethylnitrosamine results in decreased gap junction channel activity], in Liver, Parenchymal Tissue (PMID 36037915)
- mitoquinone inhibits the reaction [[Diethylnitrosamine results in decreased gap junction channel activity] which results in decreased transport of lucifer yellow], in Liver, Parenchymal Tissue (PMID 36037915)
- Cholecalciferol inhibits the reaction [[Hexachlorobenzene co-treated with Diethylnitrosamine] results in decreased glutathione biosynthetic process], in Liver (PMID 28634113)
- [Hexachlorobenzene co-treated with Diethylnitrosamine] results in decreased glutathione biosynthetic process, in Liver (PMID 28634113)
- Diethylnitrosamine affects glutathione metabolic process, in Liver (PMID 27553677)
- [Diethylnitrosamine affects glutathione metabolic process] which results in decreased abundance of Glutathione, in Liver (PMID 27553677)
- [Diethylnitrosamine co-treated with Carbon Tetrachloride] affects glutathione metabolic process, in Liver (PMID 38798245)
- [[Diethylnitrosamine co-treated with Carbon Tetrachloride] affects glutathione metabolic process] which results in decreased abundance of Glutathione, in Liver (PMID 38798245)
- [Gemcitabine co-treated with olsalazine] inhibits the reaction [[[Diethylnitrosamine co-treated with Carbon Tetrachloride] affects glutathione metabolic process] which results in decreased abundance of Glutathione], in Liver (PMID 38798245)
- Gemcitabine inhibits the reaction [[[Diethylnitrosamine co-treated with Carbon Tetrachloride] affects glutathione metabolic process] which results in decreased abundance of Glutathione], in Liver (PMID 38798245)
- Cholecalciferol inhibits the reaction [[Hexachlorobenzene co-treated with Diethylnitrosamine] results in decreased glutathione peroxidase activity], in Liver (PMID 28634113)
- Diethylnitrosamine results in decreased glutathione peroxidase activity, in Liver (PMID 27836789)
- Fluorouracil inhibits the reaction [Diethylnitrosamine results in decreased glutathione peroxidase activity], in Liver (PMID 27836789)
- [Gold binds to NKCT1 protein, Naja kaouthia] inhibits the reaction [Diethylnitrosamine results in decreased glutathione peroxidase activity], in Liver (PMID 27836789)
- [Hexachlorobenzene co-treated with Diethylnitrosamine] results in decreased glutathione peroxidase activity, in Liver (PMID 28634113)
- Diethylnitrosamine results in decreased glutathione transferase activity, in Liver (PMID 27836789)
- Fluorouracil inhibits the reaction [Diethylnitrosamine results in decreased glutathione transferase activity], in Liver (PMID 27836789)
- [Gold binds to NKCT1 protein, Naja kaouthia] inhibits the reaction [Diethylnitrosamine results in decreased glutathione transferase activity], in Liver (PMID 27836789)
- Diethylnitrosamine results in increased inflammatory response, in Liver (PMID 33290806)
- salvianolic acid B inhibits the reaction [Diethylnitrosamine results in increased inflammatory response], in Liver (PMID 33290806)
- SMAD3 protein modified form affects the reaction [salvianolic acid B inhibits the reaction [Diethylnitrosamine results in increased inflammatory response]], in Liver (PMID 33290806)
- Diethylnitrosamine results in increased lactate dehydrogenase activity, in Serum (PMID 27836789)
- Fluorouracil inhibits the reaction [Diethylnitrosamine results in increased lactate dehydrogenase activity], in Serum (PMID 27836789)
- [Gold binds to NKCT1 protein, Naja kaouthia] inhibits the reaction [Diethylnitrosamine results in increased lactate dehydrogenase activity], in Serum (PMID 27836789)
- Diethylnitrosamine results in increased L-aspartate:2-oxoglutarate aminotransferase activity, in Serum (PMID 27836789, 36037915)
- Fluorouracil inhibits the reaction [Diethylnitrosamine results in increased L-aspartate:2-oxoglutarate aminotransferase activity], in Serum (PMID 27836789)
- [Gold binds to NKCT1 protein, Naja kaouthia] inhibits the reaction [Diethylnitrosamine results in increased L-aspartate:2-oxoglutarate aminotransferase activity], in Serum (PMID 27836789)
- mitoquinone inhibits the reaction [Diethylnitrosamine results in increased L-aspartate:2-oxoglutarate aminotransferase activity], in Serum (PMID 36037915)
- NKCT1 protein, Naja kaouthia inhibits the reaction [Diethylnitrosamine results in increased L-aspartate:2-oxoglutarate aminotransferase activity], in Serum (PMID 27836789)
- [Diethylnitrosamine co-treated with Cholic Acid] results in increased leukocyte migration involved in inflammatory response, in Liver, Lymphocytes (PMID 27151938)
- Cholecalciferol inhibits the reaction [[Hexachlorobenzene co-treated with Diethylnitrosamine] results in decreased lipid catabolic process], in Liver (PMID 28634113)
- Diethylnitrosamine results in increased lipid catabolic process, in Serum (PMID 31067004)
- [Hexachlorobenzene co-treated with Diethylnitrosamine] results in decreased lipid catabolic process, in Liver (PMID 28634113)
- S-allylcysteine inhibits the reaction [Diethylnitrosamine results in increased lipid catabolic process], in Serum (PMID 31067004)
- capmatinib inhibits the reaction [Diethylnitrosamine results in increased lipid oxidation], in Liver (PMID 27553677)
- capmatinib inhibits the reaction [[Diethylnitrosamine results in increased lipid oxidation] which results in increased abundance of 4-hydroxy-2-nonenal], in Liver (PMID 27553677)
- capmatinib inhibits the reaction [[Diethylnitrosamine results in increased lipid oxidation] which results in increased abundance of Malondialdehyde], in Liver (PMID 27553677)
- [Diethylnitrosamine co-treated with Carbon Tetrachloride] results in increased lipid oxidation, in Liver (PMID 38798245)
- [[Diethylnitrosamine co-treated with Carbon Tetrachloride] results in increased lipid oxidation] which results in increased abundance of Malondialdehyde, in Liver (PMID 38798245)
- Diethylnitrosamine results in increased lipid oxidation, in Liver (PMID 27553677)
- [Diethylnitrosamine results in increased lipid oxidation] which results in increased abundance of 4-hydroxy-2-nonenal, in Liver (PMID 27553677)
- [Diethylnitrosamine results in increased lipid oxidation] which results in increased abundance of Malondialdehyde, in Liver (PMID 27553677)
- [Gemcitabine co-treated with olsalazine] inhibits the reaction [[[Diethylnitrosamine co-treated with Carbon Tetrachloride] results in increased lipid oxidation] which results in increased abundance of Malondialdehyde], in Liver (PMID 38798245)
- Gemcitabine inhibits the reaction [[[Diethylnitrosamine co-treated with Carbon Tetrachloride] results in increased lipid oxidation] which results in increased abundance of Malondialdehyde], in Liver (PMID 38798245)
- [Diethylnitrosamine co-treated with Cholic Acid] results in increased necrotic cell death, in Liver (PMID 27151938)
- Diethylnitrosamine results in increased necrotic cell death, in Liver (PMID 29777724)
- Diethylnitrosamine results in increased negative regulation of glutathione peroxidase activity, in Liver (PMID 34726822)
- maculosin inhibits the reaction [Diethylnitrosamine results in increased negative regulation of glutathione peroxidase activity], in Liver (PMID 34726822)
- Quercetin inhibits the reaction [Diethylnitrosamine results in increased negative regulation of glutathione peroxidase activity], in Liver (PMID 34726822)
- Diethylnitrosamine results in increased negative regulation of L-ascorbic acid biosynthetic process, in Plasma (PMID 32805337)
- [Diethylnitrosamine results in increased negative regulation of L-ascorbic acid biosynthetic process] which results in decreased abundance of Ascorbic Acid, in Plasma (PMID 32805337)
- Diethylnitrosamine results in increased negative regulation of mitotic cell cycle, in Hepatocytes (PMID 31067004)
- Diethylnitrosamine results in increased negative regulation of superoxide dismutase activity, in Liver (PMID 34726822)
- maculosin inhibits the reaction [Diethylnitrosamine results in increased negative regulation of superoxide dismutase activity], in Liver (PMID 34726822)
- Quercetin inhibits the reaction [Diethylnitrosamine results in increased negative regulation of superoxide dismutase activity], in Liver (PMID 34726822)
- Diethylnitrosamine results in decreased oxidoreductase activity, acting on paired donors, with incorporation or reduction of molecular oxygen, reduced flavin or flavoprotein as one donor, and incorporation of one atom of oxygen, in Liver (PMID 32805337)
- [Diethylnitrosamine results in decreased oxidoreductase activity, acting on paired donors, with incorporation or reduction of molecular oxygen, reduced flavin or flavoprotein as one donor, and incorporation of one atom of oxygen] which results in decreased oxidation of 4-nitrophenol, in Liver (PMID 32805337)
- capmatinib promotes the reaction [Diethylnitrosamine results in increased positive regulation of apoptotic process], in Liver (PMID 27553677)
- Diethylnitrosamine results in increased positive regulation of apoptotic process, in Liver (PMID 27553677, 28100771)
- JAK2 gene mutant form promotes the reaction [Diethylnitrosamine results in increased positive regulation of apoptotic process], in Liver (PMID 28100771)
- Diethylnitrosamine results in increased positive regulation of cell population proliferation, in Liver (PMID 28100771)
- capmatinib inhibits the reaction [Diethylnitrosamine results in increased positive regulation of monocyte chemotaxis], in Liver (PMID 27553677)
- Diethylnitrosamine results in increased positive regulation of monocyte chemotaxis, in Liver (PMID 27553677)
- Diethylnitrosamine results in increased positive regulation of necrotic cell death, in Liver (PMID 36113623)
- eumelanin inhibits the reaction [Diethylnitrosamine results in increased positive regulation of necrotic cell death], in Liver (PMID 36113623)
- capmatinib inhibits the reaction [Diethylnitrosamine results in increased positive regulation of neutrophil chemotaxis], in Liver (PMID 27553677)
- Diethylnitrosamine results in increased positive regulation of neutrophil chemotaxis, in Liver (PMID 27553677)
- Diethylnitrosamine affects protein import into nucleus, in Liver (PMID 35523338)
- [Diethylnitrosamine affects protein import into nucleus] which results in increased import of NFE2L2 protein, in Liver (PMID 35523338)
- Diethylnitrosamine affects reactive oxygen species metabolic process, in Liver, Mitochondria (PMID 36037915)
- [Diethylnitrosamine affects reactive oxygen species metabolic process] which results in increased abundance of Lipid Peroxides, in Liver, Mitochondria (PMID 36037915)
- [Diethylnitrosamine affects reactive oxygen species metabolic process] which results in increased abundance of Reactive Oxygen Species, in Liver, Mitochondria (PMID 36037915)
- Diethylnitrosamine results in increased reactive oxygen species metabolic process (PMID 24144777)
- Lycopene inhibits the reaction [Diethylnitrosamine results in increased reactive oxygen species metabolic process] (PMID 24144777)
- mitoquinone inhibits the reaction [[Diethylnitrosamine affects reactive oxygen species metabolic process] which results in increased abundance of Lipid Peroxides], in Liver, Mitochondria (PMID 36037915)
- mitoquinone inhibits the reaction [[Diethylnitrosamine affects reactive oxygen species metabolic process] which results in increased abundance of Reactive Oxygen Species], in Liver, Mitochondria (PMID 36037915)
- Diethylnitrosamine results in decreased superoxide dismutase activity, in Liver (PMID 27836789)
- Fluorouracil inhibits the reaction [Diethylnitrosamine results in decreased superoxide dismutase activity], in Liver (PMID 27836789)
- [Gold binds to NKCT1 protein, Naja kaouthia] inhibits the reaction [Diethylnitrosamine results in decreased superoxide dismutase activity], in Liver (PMID 27836789)
